OptFlux repository model iVS941: Inositol phosphate metabolism
Organism: Methanosarcina acetivorans C2A
1 reaction and 2 genes.
The model file names no subsystems; reactions are grouped by the subsystem or pathway that their identifiers have in BiGG, VMH, KEGG or MetaCyc, so a group may be only a fragment of its pathway.

reaction | equation | compartment | EC | gene rule | PMID
MI1PS: myo Inositol 1 phosphate synthase | D Glucose 6 phosphate -> 1D myo Inositol 1 phosphate | cytosol | 5.5.1.4 | MA_RS00385 or MA_RS11680 | -